Deoxynucleoside triphosphate (cpd00514) in ModelSEED biochemistry

formula C5H9O12P3R, charge -3, mass 355.0; SMILES *[C@H]1C[C@H](O)[C@@H](COP(=O)([O-])OP(=O)([O-])OP(=O)([O-])O)O1

Synonyms: a 2'-deoxyribonucleoside 5'-triphosphate; a purine 2'-deoxyribonucleoside 5'-triphosphate; a pyrimidine 2'-deoxyribonucleoside 5'-triphosphate; a pyrimidine ribonucleoside 5'-triphosphate; a pyrimidine triphosphate; dNTP(4-); deoxyribonucleoside triphosphate(4-)

KEGG C00677; MetaCyc Purine-deoxyribonucleosides-5-PPP, Pyrimidine-deoxyribonucleosides-5-PPP, Pyrimidine-ribonucleosides-5-PPP; ChEBI 61560

Formed in:
- ATP + 2'-Deoxyribonucleoside diphosphate <=> ADP + Deoxynucleoside triphosphate (rxn51950)
- Formate + H+ + NTP <=> H2O + CO2 + Deoxynucleoside triphosphate (rxn53158)
Consumed in:
- Deoxynucleoside triphosphate <=> PPi (rxn05820, EC 2.7.7.31, 2.7.7.49)
- Deoxynucleoside triphosphate <=> PPi + DNA (rxn15041, EC 2.7.7.31, 2.7.7.49)
- H2O + Deoxynucleoside triphosphate + trdox <=> NTP + thioredoxin-dithiol (rxn48775)
- Deoxynucleoside triphosphate + DNA(N) <=> PPi + DNA (rxn49481)
- H2O + Deoxynucleoside triphosphate <=> PPi + 2 H+ + Deoxyribonucleotide (rxn51951)
- H2O + Deoxynucleoside triphosphate <=> H+ + Triphosphate + Deoxynucleoside (rxn52224)
- Pyruvate + Deoxynucleoside triphosphate <=> Phosphoenolpyruvate + H+ + 2'-Deoxyribonucleoside diphosphate (rxn54189)
- 2 H2O + Deoxynucleoside triphosphate <=> 2 Phosphate + 3 H+ + Deoxyribonucleotide (rxn55758)
- H2O + Deoxynucleoside triphosphate <=> Phosphate + H+ + 2'-Deoxyribonucleoside diphosphate (rxn55759)